Organism: Mus musculus
Source: iPTMnet
Note: the organism is that of the substrates

Substrates (phosphorylation sites) (1):
- Irs1 (insulin receptor substrate 1): S24 (RLIMS-P); PMID 15849359

Enzyme: Irak1
